Casein kinase II (beta-dimer, alpha-dimer)
Organism: Bos taurus
Source: CORUM 5.0

Subunits:
1. CSNK2A1
2. CSNK2B